Receptor: Igdcc3
Organism: Mus musculus
Protein name: Immunoglobulin superfamily DCC subclass member 3

Ligands in cell-cell communication lists:
Wfikkn2 (WAP, Kazal, immunoglobulin, Kunitz and NTR domain-containing protein 2): listed by ConnectomeDB2025, LIANA mouse consensus; PMID 32822567, 37398498